Organism: Homo sapiens
Location: Membrane; Multi-pass membrane protein
General function: Involved in calcium ion transport
Specific function: Thought to stabilize the calcium channel in an inactivated (closed) state
Domains: PMP22_Claudin (PF00822)

## Associated metabolites
Calcium

## Gene Ontology
Component: cell part; membrane
Process: establishment of localization; transport; ion transport; cation transport; di-, tri-valent inorganic cation transport; divalent metal ion transport; calcium ion transport

## References
PMID 14702039, PMID 15489334, PMID 10613843, PMID 11738816, PMID 11927536

Protein: Voltage-dependent calcium channel gamma-5 subunit (gene CACNG5, UniProt Q9UF02, HMDBP07565, locus 17q24); also called Neuronal voltage-gated calcium channel gamma-5 subunit